References for The Lysosomal Cobalamin (B12) Transporter (L-B12T) Family (TC 9.A.54)
============================================================

Braz, S.V., R.A. Benicio, G.S.S.S. Tonelli, S.N. Báo, P.N. Moretti, A. Pic-Taylor, S.F. Oliveira, A.C. Acevedo, I.M.C. Costa, and J.F. Mazzeu. (2022). Cobalamin F deficiency in a girl with severe skin hyperpigmentation and a homozygous LMBRD1 variant. Clin Exp Dermatol 47: 812-815.
Gailus, S., W. Höhne, B. Gasnier, P. Nürnberg, B. Fowler, and F. Rutsch. (2010). Insights into lysosomal cobalamin trafficking: lessons learned from cblF disease. J Mol Med (Berl) 88: 459-466.
Malhotra, A., A. Ziegler, L. Shu, R. Perrier, L. Amlie-Wolf, E. Wohler, N. Lygia de Macena Sobreira, E. Colin, A. Vanderver, O. Sherbini, K. Stouffs, E. Scalais, A. Serretti, M. Barth, B. Navet, P. Rollier, H. Xi, H. Wang, H. Zhang, D.L. Perry, A. Ferrarini, R. Colombo, A. Pepler, A. Schneider, K. Tomiwa, N. Okamoto, N. Matsumoto, N. Miyake, R. Taft, X. Mao, and D. Bonneau. (2021). De novo missense variants in are associated with developmental and motor delays, brain structure abnormalities and dysmorphic features. J Med Genet 58: 712-716.
Paek, J., M. Kalocsay, D.P. Staus, L. Wingler, R. Pascolutti, J.A. Paulo, S.P. Gygi, and A.C. Kruse. (2017). Multidimensional Tracking of GPCR Signaling via Peroxidase-Catalyzed Proximity Labeling. Cell 169: 338-349.e11.
Ruivo, R., C. Anne, C. Sagné, and B. Gasnier. (2009). Molecular and cellular basis of lysosomal transmembrane protein dysfunction. Biochim. Biophys. Acta. 1793: 636-649.
Rutsch F., Gailus S., Suormala T. and Fowler B. (2011). LMBRD1: the gene for the cblF defect of vitamin B metabolism. J Inherit Metab Dis. 34(1):121-6.
Rutsch, F., S. Gailus, I.R. Miousse, T. Suormala, C. Sagné, M.R. Toliat, G. Nürnberg, T. Wittkampf, I. Buers, A. Sharifi, M. Stucki, C. Becker, M. Baumgartner, H. Robenek, T. Marquardt, W. Höhne, B. Gasnier, D.S. Rosenblatt, B. Fowler, and P. Nürnberg. (2009). Identification of a putative lysosomal cobalamin exporter altered in the cblF defect of vitamin B12 metabolism. Nat. Genet. 41: 234-239.
Wilcken, B. (2012). Leukoencephalopathies associated with disorders of cobalamin and folate metabolism. Semin Neurol 32: 68-74.